Ciclafrine hydrochloride (USAN)
KEGG drug D03485

Properties
Formula: C15H21NO2. HCl
Exact mass: 283.1339
Mol weight: 283.7937

Efficacy
Antihypotensive

Interactions
Drug interaction

Class
Cardiovascular agent
DG01703  Cardiotonic
DG01702  Phenethylamine cardiotonic

Classification
Drug groups > Cardiovascular agent > DG01703  Cardiotonic > DG01702  Phenethylamine cardiotonic

Cross-references
CAS: 51222-36-7
PubChem: 17397621
LigandBox: D03485
NIKKAJI: J244.417H
